SLC14A2 (Homo sapiens): relations recorded in Comparative Toxicogenomics Database
Pathway Commons computed the links between genes from records about chemicals. Many just mean that two genes share a chemical or a treatment in the cited papers.

SLC14A2 changes the state of ALOX5 [PMID 7577949, 21256917]; CASP3 [PMID 16005713, 17653085, 21256917, 23696560, 29228353, 31597699]; PTK2 [PMID 10697531, 21256917]; TNF [PMID 14965870, 21256917].
SLC14A2 is affected by Aflatoxin B2 alpha [PMID 30157460]; Arsenic Trioxide [PMID 15761015]; CGP 52608 [PMID 28238834]; Resveratrol [PMID 23557933]; S-(1,2-dichlorovinyl)-L-cysteine [PMID 35811015]; Vanadium [PMID 19000753]; Zinc deficiency [PMID 18316168]; aflatoxin B1 [PMID 27153756, 30157460]; amiodarone [PMID 19774075]; atrazine [PMID 22378314]; benzo[a]pyrene [PMID 27901495, 30157460]; benzo[e]pyrene [PMID 30157460]; bisphenol A [PMID 25181051, 31601247, 31715268, 32365465, 34973380]; chloroquine [PMID 22791344]; fulvestrant [PMID 31601247]; lipopolysaccharide [PMID 35811015]; methapyrilene [PMID 30157460]; silicon dioxide [PMID 25895662]; valproic acid [PMID 29154799].
SLC14A2 is in a complex with RORA.